Organism: Homo sapiens
Category: Metabolite Pathway / Metabolic

Description:
Hippuric acid is an acyl glycine present in normal urine. This uremic toxin’s presence increases with consumption of phenol-rich foods (e.g. tea, wine, fruit juice, etc.). Polyphenols are converted into benzoic acid, which then follows the illustrated pathway. Also (as shown), certain foods are rich in benzoic acid - whether naturally, e..g cheese ripening process, whole-grains, or artificially enriched e.g. use of a benzoic acid salt preservative. After ingestion and absorption in the gut, benzoic acid is transported into the hepatic liver cell from blood where it undergoes two metabolic reactions. First, benzoic acid is converted into benzoyl-coenzyme A (BCoA) in a reaction catalysed by acyl-coenzyme A synthetase, then BCoA forms hippuric acid in a conjugation reaction catalysed by the glycine N-acetyltransferase enzyme. A monocarboxylate transporter then exports hippuric acid from the liver to the blood, where it exerts toxic effects. It can reduce blood clotting and, in the kidney, inhibit organic acid secretion. It is associated with phenylketonuria, propionic acidemia, and tyrosinemia I (genetic metabolic disorders).

Proteins:
Monocarboxylate transporter 1 (SLC16A1, P53985); Acyl-coenzyme A synthetase ACSM2A, mitochondrial (ACSM2A, Q08AH3); Glycine N-acyltransferase (GLYAT, Q6IB77)

Compounds and other labels in the diagram:
Adenosine diphosphate; Adenosine triphosphate; Benzoic acid; Benzoyl-CoA; Coenzyme A; Glycine; Hippuric acid; Pyrophosphate

References:
PMID 22626821, PMID 7835905, PMID 25390740, PMID 24390345, PMID 14702039

Pathway: Metabolism and Physiological Effects of Hippuric Acid (SMP0123209, PW124559)